Recognition of human immunodeficiency virus 1 (HIV-1) by innate immune system
The Significance of Type-I Interferons in the Pathogenesis and Therapy of Human Immunodeficiency Virus 1 Infection. Bowen Wang, et al. Front Immunol. 2017;8:1431. PMC5671973, Figure 1

Recognition of human immunodeficiency virus 1 (HIV-1) by innate immune system. In plasmacytoid dendritic cells (pDCs), cell-free HIV is taken up through endocytosis while cell-associated virus enters into pDCs by fusion and endocytosis. The single-strand RNA (ssRNA) released from virus is recognized by TLR3 and TLR7. Then the activated toll-like receptors (TLRs) stimulate MyD88 and TRIF signal pathway, recruit NF-κB and interferon-regulatory factor (IRF)-7, respectively, to trigger type-I interferons (IFN-I) production. In macrophages and CD4+ T cells, HIV-1 enters cells mainly through fusion and endocytosis. But the ssRNA is detected by retinoic acid-inducible gene (RIG)-I, which stimulates mitochondrial antiviral signaling protein (MAVS)–IRF-3 dependent pathway, and next moderately induces the expression of IFN-I.

Candidate Homo sapiens genes, from OCR of the figure and alias matching: CD4, TLR7, TLR3, MAVS, MYD88, IRF7, IRF3, TRAF6
